verruculide C epoxide = 3-hydroxypentacecilide A
Rhea reaction RHEA:65260

Left side:
- verruculide C epoxide: CHEBI:156410; formula C25H34O5, charge 0; SMILES C/C(=C\Cc1c(O)cc(O)c2c1C[C@@H](C)OC2=O)CC/C=C(\C)CC[C@@H]1OC1(C)C
Right side:
- 3-hydroxypentacecilide A: CHEBI:156411; formula C25H34O5, charge 0; SMILES C[C@@H]1Cc2c3c(cc(O)c2C(=O)O1)O[C@@]1(C)CC[C@H]2C(C)(C)[C@@H](O)CC[C@]2(C)[C@@H]1C3
Reaction SMILES (left to right): C/C(=C\CC1=C2C[C@@H](C)OC(=O)C2=C(O)C=C1O)CC/C=C(\C)CC[C@@H]1OC1(C)C>>[H][C@@]12CC3=C4C[C@@H](C)OC(=O)C4=C(O)C=C3O[C@@]1(C)CC[C@@]1([H])C(C)(C)[C@@H](O)CC[C@]21C
Status: approved, chemically balanced.

Enzymes curated in Swiss-Prot (1 proteins, 1 organisms):
- Talaromyces verruculosus (Penicillium verruculosum): cdmG, Terpene cyclase cdmG (A0A3G9H8P0; physiological direction left-to-right; experimental; PMID:30417647)

Literature: PMID:30417647
